ERBB2
Type: protein
Organism: Homo sapiens
Identifier: P04626
Protein name: Receptor tyrosine-protein kinase erbB-2

Curated causal relations that act on it:
1. LRIG3 (Leucine-rich repeats and immunoglobulin-like domains protein 3) up-regulates ERBB2 (indirect).
  Evidence (PMID 23723069; Homo sapiens): Lrig3 opposes lrig1 negative regulatory activity and stabilizes erbb receptors.
2. EGF (Pro-epidermal growth factor) up-regulates ERBB2 by binding.
  Evidence (PMID 11279155; Homo sapiens): To better understand the role of the egfr tyrosine kinase, we analyzed signaling by a kinase-inactive egfr (k721m) in erbb-devoid 32d cells. K721m alone exhibited no detectable signaling capacity, whereas coexpression of k721m with erbb2, but not erbb3 or erbb4, resulted in egf-dependent mitogen-activated protein kinase (mapk) activation. The kinase activity, but not tyrosine phosphorylation, of erbb2 was required for egf-induced mapk activation.
3. EGFR (Epidermal growth factor receptor) up-regulates ERBB2 by binding.
  Evidence (PMID 11279155; Homo sapiens): These results demonstrate that egfr-erbb2 oligomers are potent activators of mapk and akt, and this signaling does not require egfr kinase activity
4. NRG1 (Pro-neuregulin-1, membrane-bound isoform) up-regulates ERBB2 by binding.
  Evidence (PMID 7514177; Homo sapiens, breast cancer cell): Direct interaction between heregulin and the two proteins was demonstrated by chemical cross-linking experiments using 125i-heregulin followed by immunoprecipitation with antibodies specific for erbb2 or erbb3.
5. SDC1 (Syndecan-1) up-regulates the activity of ERBB2 by binding.
  Evidence (PMID 26350464; Homo sapiens): We find that sites in the extracellular domains of Sdc1 and Sdc4 are responsible for capturing HER2 and EGFR, respectively, along with the α3β1 integrin. This ternary receptor complex docks with the α6β4 integrin via its cytoplasmic link with the syndecan, leading to β4 phosphorylation and downstream signaling
6. ADAM10 (Disintegrin and metalloproteinase domain-containing protein 10) up-regulates the activity of ERBB2 by cleavage.
  Evidence (PMID 26284334; Homo sapiens): The ADAM proteases are best known for their role in shedding the extracellular domain of transmembrane proteins. Among the transmembrane proteins shed by ADAM10 are notch, HER2, E-cadherin, CD44, L1 and the EGFR ligands, EGF and betacellulin.
7. PTPRG (Receptor-type tyrosine-protein phosphatase gamma) up-regulates the activity of ERBB2 by dephosphorylation at Tyr1248 (PTAENPEyLGLDVPV).
  Evidence (PMID 25624455; in vitro): PTPRG activation by the P1-WD peptide affected the tyrosine phosphorylation of several signaling molecules. Data analysis identified 31 molecules whose phosphorylation was modified in a statistically significant manner (Table I). inhibition of ABL1, BMX, BTK, DAB1, ITGB1, JAK2, KDR, KIT, LIMK1, MET, PDGFRB, SHC1, and VCL correlates with tyrosine dephosphorylation. In contrast, SRC inhibition correlates with hyperphosphorylation of the inhibitory Tyr530 residue and with dephosphorylation of the activatory Tyr419. Moreover, CDK2 and CTTN inhibition correlates with a hyperphosphorylation of the inhibitory Tyr15 and Tyr470, respectively. In contrast, a subgroup of 13 proteins, including BLNK, DOK2, ERBB2, GRIN2B, INSR, PDGFRA, PRKCD, PXN, STAT1, STAT2, STAT3, STAT5A, and ZAP70, appears to be activated by PTPRG activity.
8. AREG (Amphiregulin) up-regulates ERBB2 by phosphorylation.
  Evidence (PMID 7679104; Homo sapiens): Amphiregulin induces tyrosine phosphorylation of the epidermal growth factor receptor
9. CDK5 (Cyclin-dependent kinase 5) up-regulates the activity of ERBB2 by phosphorylation.
  Evidence (PMID 26509276; Homo sapiens): Since Tyr-654 is the ERBB2 phosphorylation site on beta-catenin, this result is consistent with our hypothesis that CDK5 activates ERBB2 , which in turn phosphorylates beta-catenin on Tyr-654, leading to a shift of beta-catenin away from the adherens junction and into the nucleus where it can serve as a transcriptional co-activator. Taken together with the results of our kinase analysis, these observations suggest that CDK5 phosphorylation of both ERBB2 and ERBB3 and AR could drive a feedback loop, in which ERBB2 and ERBB3 promotes beta-catenin transcriptional activity that then contributes to higher expression of ERBB3.
10. EGFR (Epidermal growth factor receptor) up-regulates the activity of ERBB2 by phosphorylation at Tyr1248 (PTAENPEyLGLDVPV).
  Evidence (PMID 12354693; Homo sapiens, breast cancer cell line): Induction of cancer cell migration by epidermal growth factor is initiated by specific phosphorylation of tyrosine 1248 of c-erbB-2 receptor via EGFR.   In summary, c-erbB-2 up-regulation switches on the cell migration program by modulating the time course of PLC-gamma1 activation.
11. ERBB2 (Receptor tyrosine-protein kinase erbB-2) up-regulates the activity of ERBB2 by phosphorylation at Tyr1023 (DLVDAEEyLVPQQGF), Tyr1222 (PAFDNLYyWDQDPPE), Tyr1139 (TCSPQPEyVNQPDVR), Tyr1248 (PTAENPEyLGLDVPV).
  Evidence (PMID 1706616; Homo sapiens): Y1023 and Y1248, Y1139 and Y1222 also serve as autophosphorylation sites of HER2.
12. ERBB2 (Receptor tyrosine-protein kinase erbB-2) up-regulates ERBB2 by phosphorylation at Tyr1248 (PTAENPEyLGLDVPV), Tyr1196 (GAVENPEyLTPQGGA), Tyr1221 (SPAFDNLyYWDQDPP), Tyr1222 (PAFDNLYyWDQDPPE).
  Evidence (PMID 1706616; Homo sapiens, breast): However, each of these peptides contains tyrosines that correspond to major autophosphorylation sites of the epidermal growth factor receptor, suggesting that, in addition to y1023 and y1248, y1139 and y1222 also serve as autophosphorylation sites of her2.
  Evidence (PMID 15156151; Homo sapiens, breast cancer cell): Stimulation of these molecules, however, failed to induce efficient cell migration in the absence of neu/erbb2 phosphorylation at tyr 1201 or tyr 1227
13. JAK2 (Tyrosine-protein kinase JAK2) up-regulates the activity of ERBB2 by phosphorylation.
  Evidence (PMID 10938266; Homo sapiens): Our results indicate that autocrine secretion of PRL stimulates tyrosine phosphorylation of ErbB-2 by Jak2, provides docking sites for Grb2 and stimulates Ras-MAP kinase cascade, thereby causing unrestricted cellular proliferation.
14. PRKACA (cAMP-dependent protein kinase catalytic subunit alpha) up-regulates ERBB2 by phosphorylation at Thr686 (QQKIRKYtMRRLLQE).
  Evidence (PMID 18799465; Homo sapiens): Pka directly phosphorylated erbb2 on thr-686, a highly conserved intracellular regulatory site that was required for the pka-mediated synergistic enhancement of neuregulin-induced erbb2-erbb3 activation and proliferation in scs.
15. SRC (Proto-oncogene tyrosine-protein kinase Src) up-regulates the activity of ERBB2 by phosphorylation.
  Evidence (PMID 26114632; Homo sapiens): In addition, the c-Src inhibitor 4-(4'-phenoxyanilino)-6,7-dimethoxyquinazoline prevented SP-induced activation of HER2. On the other hand, c-Src directly phosphorylates the cytoplasmic tails of both EGFR and HER2, allowing the binding of scaffold proteins that will further activate signal transduction.
16. DTX1 (E3 ubiquitin-protein ligase DTX1) increases the expression of ERBB2 by transcriptional regulation (indirect).
  Evidence (PMID 16554461; Homo sapiens): Notch1-induced erbb2 expression in cerebellar astroglia occurs via dtx1
17. NOTCH1 (Neurogenic locus notch homolog protein 1) increases the expression of ERBB2 by transcriptional regulation (indirect).
  Evidence (PMID 16554461; Homo sapiens, neuron): Notch1 activation by neuronal contact induces the glial expression of the brain lipid binding protein (blbp) and erbb2 genes.
18. LRIG1 (Leucine-rich repeats and immunoglobulin-like domains protein 1) down-regulates ERBB2 (indirect).
  Evidence (PMID 23723069; Homo sapiens): Lrig1 is a negative regulator of oncogenic receptor tyrosine kinases, including erbb and met receptors, and promotes receptor degradation.
19. ERRFI1 (ERBB receptor feedback inhibitor 1) down-regulates the activity of ERBB2 by binding.
  Evidence (PMID 18046415; in vitro): The cytoplasmic protein MIG6 (mitogen-induced gene 6; also known as ERRFI1) interacts with and inhibits the kinase domains of EGFR and ERBB2
20. ado-trastuzumab emtansine (antibody) down-regulates the activity of ERBB2 by binding.
  Evidence (PMID 19010901; Homo sapiens): The anatomy of an antibody–cytotoxic drug conjugate can be divided into three general components: the antibody, the linker, and the cytotoxic drug. The efficacy of any such conjugate is dictated in part by the differential expression of the target antigen in tumor versus normal tissue. HER2 is a clinically validated target for the treatment of breast cancer. Trastuzumab and, more recently, lapatinib are approved for clinical use in women whose breast cancer overexpresses HER2. a trastuzumab conjugate, which simply uses HER2 as an address for the delivery of a potent cytotoxic agent, may offer promise as an effective therapeutic modality.
21. pertuzumab (antibody) down-regulates the activity of ERBB2 by binding.
  Evidence (PMID 15093539; Homo sapiens, carcinoma cell): Pertuzumab binds to ErbB2 near the center of domain II, sterically blocking a binding pocket necessary for receptor dimerization and signaling.
22. trastuzumab (antibody) down-regulates the activity of ERBB2 by binding.
  Evidence (PMID 29017563; Homo sapiens): HER2+ breast cancer is associated with poor prognosis and high mortality rates, but the development of HER2-targeted therapies, such as originator trastuzumab (Herceptin®), has substantially improved patient survival.
23. 2-methoxy-N-[3-[4-[3-methyl-4-[(6-methyl-3-pyridinyl)oxy]anilino]-6-quinazolinyl]prop-2-enyl]acetamide (chemical) down-regulates ERBB2 by chemical inhibition.
  Evidence (Other; Homo sapiens; Selleck)
24. 6-{4-[(4-ethylpiperazin-1-yl)methyl]phenyl}-N-[(1R)-1-phenylethyl]-7H-pyrrolo[2,3-d]pyrimidin-4-amine (chemical) down-regulates ERBB2 by chemical inhibition.
  Evidence (Other; Homo sapiens; Selleck)
25. 873837-23-1 (chemical) down-regulates ERBB2 by chemical inhibition.
  Evidence (Other; Homo sapiens; Selleck)
26. 9-(1-Methyl-4-pyrazolyl)-1-[1-(1-oxoprop-2-enyl)-2,3-dihydroindol-6-yl]-2-benzo[h][1,6]naphthyridinone (chemical) down-regulates the activity of ERBB2 by chemical inhibition.
  Evidence (PMID 24556163; in vitro): This analysis revealed that QL47 also potently inhibits BMX with an IC50 of 6.7 nM but impressively displays more than 100-fold selectivity against EGFR, HER2, JAK3, BLK, TEC, and ITK that possess an equivalently placed cysteine
27. AV412 (chemical) down-regulates ERBB2 by chemical inhibition.
  Evidence (Other; Homo sapiens; Selleck)
28. Arry-380 (chemical) down-regulates ERBB2 by chemical inhibition.
  Evidence (Other; Homo sapiens; Selleck)
29. CUDC-101 (chemical) down-regulates the activity of ERBB2 by chemical inhibition.
  Evidence (PMID 20143778; in vitro): By incorporating histone deacetylase (HDAC) inhibitory functionality into the pharmacophore of the epidermal growth factor receptor (EGFR) and human epidermal growth factor receptor 2 (HER2) inhibitors, we synthesized a novel series of compounds with potent, multiacting HDAC, EGFR, and HER2 inhibition and identified 7-(4-(3-ethynylphenylamino)-7-methoxyquinazolin-6-yloxy)-N-hydroxyheptanamide 8 (CUDC-101) as a drug candidate, which is now in clinical development. 8 displays potent in vitro inhibitory activity against HDAC, EGFR, and HER2 with an IC(50) of 4.4, 2.4, and 15.7 nM, respectively.
30. CUDC-101 (chemical) down-regulates ERBB2 by chemical inhibition.
  Evidence (Other; Homo sapiens; Selleck)
31. Mubritinib (chemical) down-regulates ERBB2 by chemical inhibition.
  Evidence (Other; Homo sapiens; Selleck)
32. VARLITINIB (chemical) down-regulates ERBB2 by chemical inhibition.
  Evidence (Other; Homo sapiens; Selleck)
33. XL-647 (chemical) down-regulates ERBB2 by chemical inhibition.
  Evidence (Other; Homo sapiens; Selleck)
  Evidence (PMID 22722787; Homo sapiens): Xl647 is an oral small-molecule inhibitor of multiple receptor tyrosine kinases, including endothelial growth factor receptor (egfr), vascular endothelial growth factor receptor 2, her2 and ephrin type-b receptor 4 (ephb4).
34. afatinib (chemical) down-regulates ERBB2 by chemical inhibition.
  Evidence (Other; Homo sapiens; Selleck)
  Evidence (PMID 22418700; Homo sapiens, breast cancer cell): Afatinib is an oral, erbb family blocker, which covalently binds and irreversibly blocks all kinase-competent erbb family members.
35. afatinib (chemical) down-regulates the activity of ERBB2 by chemical inhibition.
  Evidence (PMID 22037378; in vitro): Our data set represents the most detailed comprehensive assessment of the reactivity of known and clinical kinase inhibitors across the kinome published to date.   The data also show that for at least 15 of the 27 kinases that are the primary, intended targets for the compounds tested and that are represented in the assay panel, selective inhibitors, as assessed by both absolute selectivity across the kinome and selectivity relative to the primary target, are among the 72 tested here.
36. canertinib (chemical) down-regulates ERBB2 by chemical inhibition.
  Evidence (Other; Homo sapiens; Selleck)
37. canertinib (chemical) down-regulates the activity of ERBB2 by chemical inhibition.
  Evidence (PMID 22037378; in vitro): Our data set represents the most detailed comprehensive assessment of the reactivity of known and clinical kinase inhibitors across the kinome published to date.   The data also show that for at least 15 of the 27 kinases that are the primary, intended targets for the compounds tested and that are represented in the assay panel, selective inhibitors, as assessed by both absolute selectivity across the kinome and selectivity relative to the primary target, are among the 72 tested here.
38. dacomitinib (chemical) down-regulates ERBB2 by chemical inhibition.
  Evidence (Other; Homo sapiens; Selleck)
  Evidence (PMID 23405260; Homo sapiens): The goal of this study was to compare dacomitinib (pf-00299804), a next generation small molecule tyrosine kinase inhibitor that irreversibly blocks multiple her family receptors (her-1 (egfr), her-2 and her-4 tyrosine kinases), to cetuximab, the current fda approved anti-egfr medication for hnscc and erlotinib, an egfr specific small molecule tyrosine kinase inhibitor.
39. lapatinib (chemical) down-regulates the activity of ERBB2 by chemical inhibition.
  Evidence (PMID 22037378; in vitro): Our data set represents the most detailed comprehensive assessment of the reactivity of known and clinical kinase inhibitors across the kinome published to date.   The data also show that for at least 15 of the 27 kinases that are the primary, intended targets for the compounds tested and that are represented in the assay panel, selective inhibitors, as assessed by both absolute selectivity across the kinome and selectivity relative to the primary target, are among the 72 tested here.
40. lapatinib (chemical) down-regulates ERBB2 by chemical inhibition.
  Evidence (Other; Homo sapiens; Selleck)
  Evidence (PMID 22056878; Homo sapiens, breast cancer cell; Lapatinib (INN), used in the form of lapatinib ditosylate, (USAN) (Tykerb/Tyverb, GSK) is an orally active drug for breast cancer and other solid tumours. It is a dual tyrosine kinase inhibitor which interrupts the HER2/neu and epidermal growth factor receptor (EGFR) pathways.): In estrogen-receptor-negative cellular models showing coamplification of erbb2 and rara, simultaneous targeting of the corresponding gene products with combinations of lapatinib and atra causes synergistic growth inhibition, cyto-differentiation and apoptosis.
41. neratinib (chemical) down-regulates ERBB2 by chemical inhibition.
  Evidence (Other; Homo sapiens; Selleck)
  Evidence (PMID 23632474; Homo sapiens, breast cancer cell; Neratinib (HKI-272) is a tyrosine kinase inhibitor, under investigation for the treatment breast cancer and other solid tumours.): Ineratinib is a potent irreversible pan-erbb tyrosine kinase inhibitor that has demonstrated antitumour activity and an acceptable safety profile in patients with human epidermal growth factor receptor (her)-2-positive breast cancer and other solid tumours.
42. neratinib (chemical) down-regulates the activity of ERBB2 by chemical inhibition.
  Evidence (PMID 22037378; in vitro): Our data set represents the most detailed comprehensive assessment of the reactivity of known and clinical kinase inhibitors across the kinome published to date.   The data also show that for at least 15 of the 27 kinases that are the primary, intended targets for the compounds tested and that are represented in the assay panel, selective inhibitors, as assessed by both absolute selectivity across the kinome and selectivity relative to the primary target, are among the 72 tested here.
43. sapitinib (chemical) down-regulates ERBB2 by chemical inhibition.
  Evidence (Other; Homo sapiens; Selleck)
  Evidence (PMID 20145185; Homo sapiens): In vivo, azd8931 inhibited xenograft growth in a range of models while significantly affecting egfr, erbb2, and erbb3 phosphorylation and downstream signaling pathways, apoptosis, and proliferation.
44. DUSP3 (Dual specificity protein phosphatase 3) down-regulates the activity of ERBB2 by dephosphorylation at Tyr877 (LDIDETEyHADGGKV), Tyr1221 (SPAFDNLyYWDQDPP).
  Evidence (PMID 21262974; Homo sapiens, NCI-H1299 cell): Expression of VHR inhibited the activation of phospholipase Cγ and protein kinase C, both downstream effectors of Tyr-992 phosphorylation of EGFR.   We found that VHR decreased ErbB2 phosphorylation in vitro and in a cellular context, and the dephosphorylation of ErbB2 was more evident at Tyr-877 and Tyr-1221 than those at Tyr-1139 and Tyr-1248 (supplemental Fig. S1). Our data indicated that VHR was a cellular PTP against EGFR and ErbB2.
45. PTPN11 (Tyrosine-protein phosphatase non-receptor type 11) down-regulates ERBB2 by dephosphorylation at Tyr1023 (DLVDAEEyLVPQQGF).
  Evidence (PMID 32024694; in vitro): ...which in turn suggests the importance SHP2 dephosphorylation of pTyr992 in EGFR and pTyr1023 in HER2 to mediate signaling. More specifically, we show that acidic residues N-terminal to the substrate pTyr in EGFR and HER2 mediate specific binding by the SHP2 active site, leading to blockade of RasGAP binding and optimal signaling by the two receptors.
46. PTPN12 (Tyrosine-protein phosphatase non-receptor type 12) down-regulates the activity of ERBB2 by dephosphorylation at Tyr1196 (GAVENPEyLTPQGGA).
  Evidence (PMID 29330094; Homo sapiens): In MDA-MB-231 cells, a human triple negative breast cancer cell line, phosphorylation of PTPN12 on Ser 19 was increased in response to cyclin dependent kinase 2 (CDK2), and this impaired PTPN12 's ability to dephosphorylate HER2 on Y1196. PTPN12 negatively regulates Her2, by dephosphorylation on Tyr 1196 on Her2.
47. PTPN13 (Tyrosine-protein phosphatase non-receptor type 13) down-regulates the activity of ERBB2 by dephosphorylation.
  Evidence (PMID 19734941; Homo sapiens): Since a previous report showed PTPN13 may dephosphorylate ErbB2 directly, we also examined levels of phospho-ErbB2 (tyr 1248), and we also observed a small effect in the presence of wild-type PTPN13 (XREF_FIG). The fact that both ErbB2 and H-RasV12 were potentiated by PTPN13 loss and PTPN13 inhibited MAP kinase signaling downstream of multiple oncogenes (ErbB2, EGFR, H-RasV12), suggest that the phosphatase target that inhibits MAP kinase signaling may not only be limited to ErbB2 tyrosine 1248.
48. PTPN18 (Tyrosine-protein phosphatase non-receptor type 18) destabilizes ERBB2 by dephosphorylation at Tyr1112 (DPSPLQRySEDPTVP), Tyr1196 (GAVENPEyLTPQGGA), Tyr1248 (PTAENPEyLGLDVPV).
  Evidence (PMID 25081058; Homo sapiens, HEK-293 cell): PTPN18 knockdown selectively enhances the EGF-induced tyrosine phosphorylation of the HER2 Y1112, Y1196 and Y1248 sites.  Whereas the catalytic domain of PTPN18 blocks lysosomal routing and delays the degradation of HER2 by dephosphorylation of HER2 on pY(1112), the PEST domain of PTPN18 promotes K48-linked HER2 ubiquitination and its rapid destruction via the proteasome pathway and an HER2 negative feedback loop.
  Evidence (PMID 25081058; Homo sapiens): In the present study, we demonstrated that PTPN18 specifically dephosphorylates HER2 pY 1112, pY 1196 and pY 1248 sites among ten HER2 and EGFR C-terminal tyrosine phosphorylation sites (XREF_FIG). Taken together, these data suggest that PTPN18 promotes the proteasome dependent degradation of HER2 through K48 linked polyubiquitination.
49. PTPN9 (Tyrosine-protein phosphatase non-receptor type 9) down-regulates the activity of ERBB2 by dephosphorylation.
  Evidence (PMID 20335174; Homo sapiens): Conversely, increasing expression of PTPN9 wild type (WT) inhibits tyrosyl phosphorylation of ErbB2 and EGFR. Protein-tyrosine phosphatase PTPN9 negatively regulates ErbB2 and epidermal growth factor receptor signaling in breast cancer cells.
50. PTPRO (Receptor-type tyrosine-protein phosphatase O) destabilizes ERBB2 by dephosphorylation at Tyr1248 (PTAENPEyLGLDVPV).
  Evidence (PMID 27345410; Homo sapiens): In this study, our co-immunoprecipitation experiment along with the results derived from in vivo , cultured cells and clinical specimen confirm that PTPRO dephosphorylates ERBB2 at Y1248. PTPRO overexpression remarkably accelerated degradation of ERBB2 (XREF_FIG).
51. AXL (Tyrosine-protein kinase receptor UFO) down-regulates the activity of ERBB2 by phosphorylation.
  Evidence (PMID 20818175; Homo sapiens): Blockade of Axl function abrogated phosphorylation of ERBB2 (Her-2 and neu) at the Tyr877 residue, indicative of receptor crosstalk. We have demonstrated that either pharmacological or genetic inhibition of Axl function abrogates phosphorylation of ERBB2 at the critical Tyr877 residue and sensitizes OE33 cells to lapatinib in vitro.
52. ERBB2 (Receptor tyrosine-protein kinase erbB-2) down-regulates ERBB2 by phosphorylation at Tyr1112 (DPSPLQRySEDPTVP).
  Evidence (PMID 1706616; Homo sapiens, breast): However, each of these peptides contains tyrosines that correspond to major autophosphorylation sites of the epidermal growth factor receptor, suggesting that, in addition to y1023 and y1248, y1139 and y1222 also serve as autophosphorylation sites of her2.
53. STUB1 (E3 ubiquitin-protein ligase CHIP) destabilizes ERBB2 by polyubiquitination.
  Evidence (PMID 12239347; in vitro): We now show that the chaperone-binding ubiquitin ligase CHIP efficiently ubiquitinates and down-regulates ErbB2. CHIP expression shortens the half-life of both nascent and mature ErbB2 protein. In vitro ubiquitination assay shows that CHIP serves as a ubiquitin ligase for ErbB2, and both exogenously expressed and endogenous CHIP coprecipitate with the kinase.
54. CBL (E3 ubiquitin-protein ligase CBL) destabilizes ERBB2 by ubiquitination.
  Evidence (PMID 20332299; Homo sapiens): Ligand binding to EGFR also leads to rapid internalization and proteosomal/lysosomal degradation of the receptors. This process results in a dramatic downregulation of both total and cell surface receptors. EGF-induced degradation of EGFR is thought to be initiated by phosphorylation of tyrosine 1045 of the receptor followed by binding of Cbl adaptor proteins and ubiquitination of the receptor. Internalized EGFR is transported to early endosomes where receptor-ligand complexes are sorted for either degradation or recycling to the cell surface.
55. LRIG1 (Leucine-rich repeats and immunoglobulin-like domains protein 1) down-regulates ERBB2 by ubiquitination.
  Evidence (PMID 16123311; Homo sapiens): We report upregulation of lrig1 transcript and protein upon egf stimulation, and physical association of the encoded protein with the four egfr orthologs of mammals. Upregulation of lrig1 is followed by enhanced ubiquitylation and degradation of egfr. The underlying mechanism involves recruitment of c-cbl, an e3 ubiquitin ligase that simultaneously ubiquitylates egfr and lrig1 and sorts them for degradation.
56. STUB1 (E3 ubiquitin-protein ligase CHIP) destabilizes ERBB2 by ubiquitination.
  Evidence (PMID 17239458; Homo sapiens): The ErbB2 kinase domain is required for GA-induced and CHIP-dependent ErbB2 ubiquitination and degradation .